Small extracellular vesicles: from mediating cancer cell metastasis to therapeutic value in pancreatic cancer
Small extracellular vesicles: from mediating cancer cell metastasis to therapeutic value in pancreatic cancer. Wenjie Zhang, et al. Cell Commun Signal. 2022;20:1. PMC8722298, F1

PCCS: Pancreatic cancer cells. PCCs and PSCs are based on the mechanism of interaction between sEVs. Pancreatic cancer-derived sEVs activate the LIN28B /let-7/HMGA2/PDGFB signaling pathway by expressing LIN28B, and recruit PSCs from afar to promote the formation of pre-metastatic niches. Secondly, the expression of miR-1246 and miR-1290 sEVs formed an inflammatory environment of niche by promoting the expression of PSCs fibrosis and other related genes. Conversely, miR-5703 expressed on PSCS-derived sEVs activated the PI3K/Akt pathway, miR-21 enhanced RAS /ERK signaling activity, and in anoxic environment: Both miR-4465 and miR-616-3p ultimately promoted the proliferation and metastasis of pancreatic cancer by inhibiting the PTEN/ Akt pathway

Possible Homo sapiens genes, matched automatically to the figure's text: CMTM4, LIN28B, MIR1246, MIR1290, PDGFB, HMGA2, ACTA2
